An enzyme

## Reaction
(1) 17alpha-hydroxyprogesterone + [reduced NADPH---hemoprotein reductase] + O2 = androstenedione + acetate + [oxidized NADPH---hemoprotein reductase] + H2O
(2) 17alpha-hydroxypregnenolone + [reduced NADPH---hemoprotein reductase] + O2 = 3beta-hydroxyandrost-5-en-17-one + acetate + [oxidized NADPH---hemoprotein reductase] + H2O

## Reactions in KEGG
5alpha-Pregnane-3alpha,17alpha-diol-20-one + [Reduced NADPH---hemoprotein reductase] + Oxygen <=> Androsterone + Acetate + [Oxidized NADPH---hemoprotein reductase] + H2O (R13218)
21-Deoxycortisol + [Reduced NADPH---hemoprotein reductase] + Oxygen <=> 11beta-Hydroxyandrost-4-ene-3,17-dione + Acetate + [Oxidized NADPH---hemoprotein reductase] + H2O (R13460)
17alpha-Hydroxyprogesterone + [Reduced NADPH---hemoprotein reductase] + Oxygen <=> Androstenedione + Acetate + [Oxidized NADPH---hemoprotein reductase] + H2O (R08518)
17alpha-Hydroxypregnenolone + [Reduced NADPH---hemoprotein reductase] + Oxygen <=> Dehydroepiandrosterone + Acetate + [Oxidized NADPH---hemoprotein reductase] + H2O (R08517)

## Substrates
17alpha-hydroxyprogesterone; [reduced NADPH---hemoprotein reductase]; O2; 17alpha-hydroxypregnenolone

## Products
androstenedione; acetate; [oxidized NADPH---hemoprotein reductase]; H2O; 3beta-hydroxyandrost-5-en-17-one

## Pathways
Steroid hormone biosynthesis (map00140)
Metabolic pathways (map01100)

The enzyme described above: 17alpha-hydroxyprogesterone deacetylase
EC 1.14.14.32
Class: Oxidoreductases > Acting on paired donors, with incorporation or reduction of molecular oxygen > With reduced flavin or flavoprotein as one donor, and incorporation of one atom of oxygen into the other donor
Systematic name: 17alpha-hydroxyprogesterone,NADPH---hemoprotein reductase:oxygen oxidoreductase (17alpha-hydroxylating, acetate-releasing)
Also called: C-17/C-20 lyase; 17alpha-hydroxyprogesterone acetaldehyde-lyase; CYP17; CYP17A1 (gene name); 17alpha-hydroxyprogesterone 17,20-lyase

## Comment
A microsomal cytochrome P-450 (heme-thiolate) protein that catalyses two independent reactions at the same active site - the 17-hydroxylation of pregnenolone and progesterone, which is part of glucocorticoid hormones biosynthesis (EC 1.14.14.19), and the conversion of the 17-hydroxylated products via a 17,20-lyase reaction to form androstenedione and 3beta-hydroxyandrost-5-en-17-one, leading to sex hormone biosynthesis. The activity of this reaction is dependent on the allosteric interaction of the enzyme with cytochrome b5 without any transfer of electrons from the cytochrome [2,4]. The enzymes from different organisms differ in their substrate specificity. While the enzymes from pig, hamster, and rat accept both 17alpha-hydroxyprogesterone and 17alpha-hydroxypregnenolone, the enzymes from human, bovine, sheep, goat, and bison do not accept the former, and the enzyme from guinea pig does not accept the latter [1].

## Orthologs
steroid 17alpha-monooxygenase / 17alpha-hydroxyprogesterone deacetylase (CYP17A, K00512): human CYP17A1

## History
EC 1.14.14.32 created 1976 as EC 4.1.2.30, transferred 2016 to EC 1.14.14.32

## References
Gilep AA et al. Molecular cloning and heterologous expression in E. coli of cytochrome P45017alpha. Comparison of structural and functional properties of substrate-specific cytochromes P450 from different species. Biochemistry (Mosc) 68:86-98 (2003) PMID:12693981
Auchus RJ et al. Cytochrome b5 augments the 17,20-lyase activity of human P450c17 without direct electron transfer. J Biol Chem 273:3158-65 (1998) PMID:9452426
Mak PJ et al. Unveiling the crucial intermediates in androgen production. Proc Natl Acad Sci U S A 112:15856-61 (2015) PMID:26668369
Simonov AN et al. Mechanistic Scrutiny Identifies a Kinetic Role for Cytochrome b5 Regulation of Human Cytochrome P450c17 (CYP17A1, P450 17A1). PLoS One 10:e0141252 (2015) PMID:26587646
Bhatt MR et al. Role of cytochrome b5 in the modulation of the enzymatic activities of cytochrome P450 17alpha-hydroxylase/17,20-lyase (P450 17A1). J Steroid Biochem Mol Biol 170:2-18 (2017) PMID:26976652
